Organism: Homo sapiens

Subunits:
Actin, cytoplasmic 1 (ACTB, UniProt P60709). Actins are highly conserved proteins that are involved in various types of cell motility and are ubiquitously expressed in all eukaryotic cells.
Apoptosis inhibitor 5 (API5, UniProt Q9BZZ5). Antiapoptotic factor that may have a role in protein assembly. Negatively regulates ACIN1. By binding to ACIN1, it suppresses ACIN1 cleavage from CASP3 and ACIN1-mediated DNA fragmentation. Also known to efficiently suppress E2F1-induced apoptosis. Its depletion enhances the cytotoxic action of the chemotherapeutic drugs.
Complement component 1 Q subcomponent-binding protein, mitochondrial (C1QBP, UniProt Q07021). Is believed to be a multifunctional and multicompartmental protein involved in inflammation and infection processes, ribosome biogenesis, regulation of apoptosis, transcriptional regulation and pre-mRNA splicing. At the cell surface is thought to act as an endothelial receptor for plasma proteins of the complement and kallikrein-kinin cascades. Putative receptor for C1q; specifically binds to the globular "heads" of C1q thus inhibiting C1; may perform the receptor function through a complex with C1qR/CD93. In complex with cytokeratin-1/KRT1 is a high affinity receptor for kininogen-1/HMWK. Can also bind other plasma proteins, such as coagulation factor XII leading to its autoactivation. May function to bind initially fluid kininogen-1 to the cell membrane. The secreted form may enhance both extrinsic and intrinsic coagulation pathways. It is postulated that the cell surface form requires docking with transmembrane proteins for downstream signaling which might be specific for a cell-type or response. By acting as C1q receptor is involved in chemotaxis of immature dendritic cells and neutrophils and is proposed to signal through CD209/DC-SIGN on immature dendritic cells, through integrin alpha-4/beta-1 during trophoblast invasion of the decidua, and through integrin beta-1 during endothelial cell adhesion and spreading. Signaling involved in inhibition of innate immune response is implicating the PI3K-AKT/PKB pathway. In mitochondrial translation may be involved in formation of functional 55S mitoribosomes; the function seems to involve its RNA-binding activity. May be involved in the nucleolar ribosome maturation process; the function may involve the exchange of FBL for RRP1 in the association with pre-ribosome particles. Involved in regulation of RNA splicing by inhibiting the RNA-binding capacity of SRSF1 and its phosphorylation. Is required for the nuclear translocation of splicing factor U2AF1L4. Involved in regulation of CDKN2A- and HRK-mediated apoptosis. Stabilizes mitochondrial CDKN2A isoform smARF. May be involved in regulation of FOXC1 transcriptional activity and NFY/CCAAT-binding factor complex-mediated transcription. In infection processes acts as an attachment site for microbial proteins, including Listeria monocytogenes internalin B and Staphylococcus aureus protein A. May play a role in antibacterial defense as it can bind to cell surface hyaluronan and inhibit Streptococcus pneumoniae hyaluronate lyase. Involved in replication of Rubella virus. May be involved in modulation of the immune response; ligation by HCV core protein is resulting in suppresion of interleukin-12 production in monocyte-derived dendritic cells. Involved in regulation of antiviral response by inhibiting DDX58- and IFIH1-mediated signaling pathways probably involving its association with MAVS after viral infection. Involved in HIV-1 replication, presumably by contributing to splicing of viral RNA.
Creatine kinase B-type (CKB, UniProt P12277), EC 2.7.3.2. Reversibly catalyzes the transfer of phosphate between ATP and various phosphogens (e.g. creatine phosphate). Creatine kinase isoenzymes play a central role in energy transduction in tissues with large, fluctuating energy demands, such as skeletal muscle, heart, brain and spermatozoa.
ATP-dependent RNA helicase DDX39A (DDX39A, UniProt O00148), EC 3.6.4.13. Involved in pre-mRNA splicing. Required for the export of mRNA out of the nucleus.
Emerin (EMD, UniProt P50402). Stabilizes and promotes the formation of a nuclear actin cortical network. Stimulates actin polymerization in vitro by binding and stabilizing the pointed end of growing filaments. Inhibits beta-catenin activity by preventing its accumulation in the nucleus. Acts by influencing the nuclear accumulation of beta-catenin through a CRM1-dependent export pathway. Links centrosomes to the nuclear envelope via a microtubule association. EMD and BAF are cooperative cofactors of HIV-1 infection. Association of EMD with the viral DNA requires the presence of BAF and viral integrase. The association of viral DNA with chromatin requires the presence of BAF and EMD. Required for proper localization of non-farnesylated prelamin-A/C.
Hepatoma-derived growth factor (HDGF, UniProt P51858). Heparin-binding protein, with mitogenic activity for fibroblasts. Acts as a transcriptional repressor
Histone H1.1 (HIST1H1A, UniProt Q02539). Histone H1 protein binds to linker DNA between nucleosomes forming the macromolecular structure known as the chromatin fiber. Histones H1 are necessary for the condensation of nucleosome chains into higher-order structured fibers. Acts also as a regulator of individual gene transcription through chromatin remodeling, nucleosome spacing and DNA methylation (By similarity).
Heterogeneous nuclear ribonucleoprotein K (HNRNPK, UniProt P61978). One of the major pre-mRNA-binding proteins. Binds tenaciously to poly(C) sequences. Likely to play a role in the nuclear metabolism of hnRNAs, particularly for pre-mRNAs that contain cytidine-rich sequences. Can also bind poly(C) single-stranded DNA. Plays an important role in p53/TP53 response to DNA damage, acting at the level of both transcription activation and repression. When sumoylated, acts as a transcriptional coactivator of p53/TP53, playing a role in p21/CDKN1A and 14-3-3 sigma/SFN induction (By similarity). As far as transcription repression is concerned, acts by interacting with long intergenic RNA p21 (lincRNA-p21), a non-coding RNA induced by p53/TP53. This interaction is necessary for the induction of apoptosis, but not cell cycle arrest.
Heterogeneous nuclear ribonucleoprotein L (HNRNPL, UniProt P14866). Splicing factor binding to exonic or intronic sites and acting as either an activator or repressor of exon inclusion. Exhibits a binding preference for CA-rich elements. Component of the heterogeneous nuclear ribonucleoprotein (hnRNP) complexes and associated with most nascent transcripts. Associates, together with APEX1, to the negative calcium responsive element (nCaRE) B2 of the APEX2 promoter.
Heterogeneous nuclear ribonucleoprotein U (HNRNPU, UniProt Q00839). Component of the CRD-mediated complex that promotes MYC mRNA stabilization. Binds to pre-mRNA. Has high affinity for scaffold-attached region (SAR) DNA. Binds to double- and single-stranded DNA and RNA. Plays a role in the circadian regulation of the core clock component ARNTL/BMAL1 transcription (By similarity).
Interleukin enhancer-binding factor 3 (ILF3, UniProt Q12906). May facilitate double-stranded RNA-regulated gene expression at the level of post-transcription. Can act as a translation inhibitory protein which binds to coding sequences of acid beta-glucosidase (GCase) and other mRNAs and functions at the initiation phase of GCase mRNA translation, probably by inhibiting its binding to polysomes. Can regulate protein arginine N-methyltransferase 1 activity. May regulate transcription of the IL2 gene during T-cell activation. Can promote the formation of stable DNA-dependent protein kinase holoenzyme complexes on DNA. The phosphorylated form at Thr-188 and Thr-315, in concert with EIF2AK2/PKR can inhibit vesicular stomatitis virus (VSV) replication (By similarity).
Ras GTPase-activating-like protein IQGAP1 (IQGAP1, UniProt P46940). Binds to activated CDC42 but does not stimulate its GTPase activity. It associates with calmodulin. Could serve as an assembly scaffold for the organization of a multimolecular complex that would interface incoming signals to the reorganization of the actin cytoskeleton at the plasma membrane. May promote neurite outgrowth
Inner nuclear membrane protein Man1 (LEMD3, UniProt Q9Y2U8). Can function as a specific repressor of TGF-beta, activin, and BMP signaling through its interaction with the R-SMAD proteins. Antagonizes TGF-beta-induced cell proliferation arrest.
Lamin-B1 (LMNB1, UniProt P20700). Lamins are components of the nuclear lamina, a fibrous layer on the nucleoplasmic side of the inner nuclear membrane, which is thought to provide a framework for the nuclear envelope and may also interact with chromatin.
U6 snRNA-associated Sm-like protein LSm8 (LSM8, UniProt O95777). Binds specifically to the 3'-terminal U-tract of U6 snRNA and is probably a component of the spliceosome.
N-myc-interactor (NMI, UniProt Q13287). May be involved in augmenting coactivator protein recruitment to a group of sequence-specific transcription factors. Augments cytokine-mediated STAT transcription. Enhances CBP/p300 coactivator protein recruitment to STAT1 and STAT5.
Programmed cell death protein 4 (PDCD4, UniProt Q53EL6). Inhibits translation initiation and cap-dependent translation. May excert its function by hindering the interaction between EIF4A1 and EIF4G. Inhibits the helicase activity of EIF4A. Modulates the activation of JUN kinase. Down-regulates the expression of MAP4K1, thus inhibiting events important in driving invasion, namely, MAPK85 activation and consequent JUN-dependent transcription. May play a role in apoptosis. Tumor suppressor. Inhibits tumor promoter-induced neoplastic transformation. Binds RNA (By similarity).
Retinoblastoma-like protein 2 (RBL2, UniProt Q08999). Key regulator of entry into cell division. Directly involved in heterochromatin formation by maintaining overall chromatin structure and, in particular, that of constitutive heterochromatin by stabilizing histone methylation. Recruits and targets histone methyltransferases SUV420H1 and SUV420H2, leading to epigenetic transcriptional repression. Controls histone H4 'Lys-20' trimethylation. Probably acts as a transcription repressor by recruiting chromatin-modifying enzymes to promoters. Potent inhibitor of E2F-mediated trans-activation, associates preferentially with E2F5. Binds to cyclins A and E. Binds to and may be involved in the transforming capacity of the adenovirus E1A protein. May act as a tumor suppressor.
Small nuclear ribonucleoprotein Sm D1 (SNRPD1, UniProt P62314). Core component of the spliceosomal U1, U2, U4 and U5 small nuclear ribonucleoproteins (snRNPs), the building blocks of the spliceosome. Thereby, plays an important role in the splicing of cellular pre-mRNAs. Most spliceosomal snRNPs contain a common set of Sm proteins SNRPB, SNRPD1, SNRPD2, SNRPD3, SNRPE, SNRPF and SNRPG that assemble in an heptameric protein ring on the Sm site of the small nuclear RNA to form the core snRNP. May act as a charged protein scaffold to promote snRNP assembly or strengthen snRNP-snRNP interactions through nonspecific electrostatic contacts with RNA.
Thyroid hormone receptor alpha (THRA, UniProt P10827). Nuclear hormone receptor. High affinity receptor for triiodothyronine
14-3-3 protein epsilon (YWHAE, UniProt P62258). Adapter protein implicated in the regulation of a large spectrum of both general and specialized signaling pathways. Binds to a large number of partners, usually by recognition of a phosphoserine or phosphothreonine motif. Binding generally results in the modulation of the activity of the binding partner.
14-3-3 protein theta (YWHAQ, UniProt P27348). Adapter protein implicated in the regulation of a large spectrum of both general and specialized signaling pathways. Binds to a large number of partners, usually by recognition of a phosphoserine or phosphothreonine motif. Binding generally results in the modulation of the activity of the binding partner. Negatively regulates the kinase activity of PDPK1.

Enzyme or complex: Emerin complex 52